Curated chemical-gene interactions, Comparative Toxicogenomics Database (part 8 of 8)
Organism: Bos taurus

- [CYP1A1 protein affects the susceptibility to the compound] which affects the expression of ZFP90 mRNA (PMID 38834875)
- [CYP1A1 protein affects the susceptibility to the compound] which affects the expression of ZFP91 mRNA (PMID 38834875)
- [CYP1A1 protein affects the susceptibility to the compound] which affects the expression of ZFR mRNA (PMID 38834875)
- [CYP1A1 protein affects the susceptibility to the compound] which affects the expression of ZFX mRNA (PMID 38834875)
- [CYP1A1 protein affects the susceptibility to the compound] which affects the expression of ZFYVE16 mRNA (PMID 38834875)
- [CYP1A1 protein affects the susceptibility to the compound] which affects the expression of ZFYVE19 mRNA (PMID 38834875)
- [CYP1A1 protein affects the susceptibility to the compound] which affects the expression of ZFYVE9 mRNA (PMID 38834875)
- [CYP1A1 protein affects the susceptibility to the compound] which affects the expression of ZHX2 mRNA (PMID 38834875)
- [CYP1A1 protein affects the susceptibility to the compound] which affects the expression of ZKSCAN8 mRNA (PMID 38834875)
- [CYP1A1 protein affects the susceptibility to the compound] which affects the expression of ZMAT2 mRNA (PMID 38834875)
- [CYP1A1 protein affects the susceptibility to the compound] which affects the expression of ZMAT5 mRNA (PMID 38834875)
- [CYP1A1 protein affects the susceptibility to the compound] which affects the expression of ZMYM2 mRNA (PMID 38834875)
- [CYP1A1 protein affects the susceptibility to the compound] which affects the expression of ZMYM4 mRNA (PMID 38834875)
- [CYP1A1 protein affects the susceptibility to the compound] which affects the expression of ZMYM5 mRNA (PMID 38834875)
- [CYP1A1 protein affects the susceptibility to the compound] which affects the expression of ZNF106 mRNA (PMID 38834875)
- [CYP1A1 protein affects the susceptibility to the compound] which affects the expression of ZNF148 mRNA (PMID 38834875)
- [CYP1A1 protein affects the susceptibility to the compound] which affects the expression of ZNF236 mRNA (PMID 38834875)
- [CYP1A1 protein affects the susceptibility to the compound] which affects the expression of ZNF24 mRNA (PMID 38834875)
- [CYP1A1 protein affects the susceptibility to the compound] which affects the expression of ZNF276 mRNA (PMID 38834875)
- [CYP1A1 protein affects the susceptibility to the compound] which affects the expression of ZNF318 mRNA (PMID 38834875)
- [CYP1A1 protein affects the susceptibility to the compound] which affects the expression of ZNF35 mRNA (PMID 38834875)
- [CYP1A1 protein affects the susceptibility to the compound] which affects the expression of ZNF367 mRNA (PMID 38834875)
- [CYP1A1 protein affects the susceptibility to the compound] which affects the expression of ZNF37A mRNA (PMID 38834875)
- [CYP1A1 protein affects the susceptibility to the compound] which affects the expression of ZNF385A mRNA (PMID 38834875)
- [CYP1A1 protein affects the susceptibility to the compound] which affects the expression of ZNF397 mRNA (PMID 38834875)
- [CYP1A1 protein affects the susceptibility to the compound] which affects the expression of ZNF451 mRNA (PMID 38834875)
- [CYP1A1 protein affects the susceptibility to the compound] which affects the expression of ZNF462 mRNA (PMID 38834875)
- [CYP1A1 protein affects the susceptibility to the compound] which affects the expression of ZNF512 mRNA (PMID 38834875)
- [CYP1A1 protein affects the susceptibility to the compound] which affects the expression of ZNF518A mRNA (PMID 38834875)
- [CYP1A1 protein affects the susceptibility to the compound] which affects the expression of ZNF596 mRNA (PMID 38834875)
- [CYP1A1 protein affects the susceptibility to the compound] which affects the expression of ZNF614 mRNA (PMID 38834875)
- [CYP1A1 protein affects the susceptibility to the compound] which affects the expression of ZNF689 mRNA (PMID 38834875)
- [CYP1A1 protein affects the susceptibility to the compound] which affects the expression of ZNF711 mRNA (PMID 38834875)
- [CYP1A1 protein affects the susceptibility to the compound] which affects the expression of ZNF800 mRNA (PMID 38834875)
- [CYP1A1 protein affects the susceptibility to the compound] which affects the expression of ZNHIT6 mRNA (PMID 38834875)
- [CYP1A1 protein affects the susceptibility to the compound] which affects the expression of ZNRF3 mRNA (PMID 38834875)
- [CYP1A1 protein affects the susceptibility to the compound] which affects the expression of ZRANB1 mRNA (PMID 38834875)
- [CYP1A1 protein affects the susceptibility to the compound] which affects the expression of ZRANB2 mRNA (PMID 38834875)
- [CYP1A1 protein affects the susceptibility to the compound] which affects the expression of ZSCAN29 mRNA (PMID 38834875)
- [CYP1A1 protein affects the susceptibility to the compound] which affects the expression of ZZEF1 mRNA (PMID 38834875)
- [CYP3A74 protein affects the susceptibility to the compound] which affects the expression of CYP1A1 mRNA (PMID 38834875)
- [CYP3A74 protein affects the susceptibility to the compound] which affects the expression of DDIT4L mRNA (PMID 38834875)
- [CYP3A74 protein affects the susceptibility to the compound] which affects the expression of DEF6 mRNA (PMID 38834875)
- [CYP3A74 protein affects the susceptibility to the compound] which affects the expression of DRAM1 mRNA (PMID 38834875)
- [CYP3A74 protein affects the susceptibility to the compound] which affects the expression of DSEL mRNA (PMID 38834875)
- [CYP3A74 protein affects the susceptibility to the compound] which affects the expression of DTX4 mRNA (PMID 38834875)
- [CYP3A74 protein affects the susceptibility to the compound] which affects the expression of EFNA5 mRNA (PMID 38834875)
- [CYP3A74 protein affects the susceptibility to the compound] which affects the expression of EFR3B mRNA (PMID 38834875)
- [CYP3A74 protein affects the susceptibility to the compound] which affects the expression of EGR1 mRNA (PMID 38834875)
- [CYP3A74 protein affects the susceptibility to the compound] which affects the expression of ESAM mRNA (PMID 38834875)
- [CYP3A74 protein affects the susceptibility to the compound] which affects the expression of FAH mRNA (PMID 38834875)
- [CYP3A74 protein affects the susceptibility to the compound] which affects the expression of FAM162A mRNA (PMID 38834875)
- [CYP3A74 protein affects the susceptibility to the compound] which affects the expression of FAM171B mRNA (PMID 38834875)
- [CYP3A74 protein affects the susceptibility to the compound] which affects the expression of FAM83A mRNA (PMID 38834875)
- [CYP3A74 protein affects the susceptibility to the compound] which affects the expression of FBLN7 mRNA (PMID 38834875)
- [CYP3A74 protein affects the susceptibility to the compound] which affects the expression of FCHO1 mRNA (PMID 38834875)
- [CYP3A74 protein affects the susceptibility to the compound] which affects the expression of FERMT3 mRNA (PMID 38834875)
- [CYP3A74 protein affects the susceptibility to the compound] which affects the expression of FLI1 mRNA (PMID 38834875)
- [CYP3A74 protein affects the susceptibility to the compound] which affects the expression of FLT1 mRNA (PMID 38834875)
- [CYP3A74 protein affects the susceptibility to the compound] which affects the expression of GABRG1 mRNA (PMID 38834875)
- [CYP3A74 protein affects the susceptibility to the compound] which affects the expression of GAL mRNA (PMID 38834875)
- [CYP3A74 protein affects the susceptibility to the compound] which affects the expression of GALNT7 mRNA (PMID 38834875)
- [CYP3A74 protein affects the susceptibility to the compound] which affects the expression of GIMAP5 mRNA (PMID 38834875)
- [CYP3A74 protein affects the susceptibility to the compound] which affects the expression of GJB2 mRNA (PMID 38834875)
- [CYP3A74 protein affects the susceptibility to the compound] which affects the expression of GML mRNA (PMID 38834875)
- [CYP3A74 protein affects the susceptibility to the compound] which affects the expression of GNG11 mRNA (PMID 38834875)
- [CYP3A74 protein affects the susceptibility to the compound] which affects the expression of GPC4 mRNA (PMID 38834875)
- [CYP3A74 protein affects the susceptibility to the compound] which affects the expression of GPRC5A mRNA (PMID 38834875)
- [CYP3A74 protein affects the susceptibility to the compound] which affects the expression of GRHL3 mRNA (PMID 38834875)
- [CYP3A74 protein affects the susceptibility to the compound] which affects the expression of GRIFIN mRNA (PMID 38834875)
- [CYP3A74 protein affects the susceptibility to the compound] which affects the expression of GRO1 mRNA (PMID 38834875)
- [CYP3A74 protein affects the susceptibility to the compound] which affects the expression of GSS mRNA (PMID 38834875)
- [CYP3A74 protein affects the susceptibility to the compound] which affects the expression of GSTA2 mRNA (PMID 38834875)
- [CYP3A74 protein affects the susceptibility to the compound] which affects the expression of HAND1 mRNA (PMID 38834875)
- [CYP3A74 protein affects the susceptibility to the compound] which affects the expression of HCN4 mRNA (PMID 38834875)
- [CYP3A74 protein affects the susceptibility to the compound] which affects the expression of HEBP2 mRNA (PMID 38834875)
- [CYP3A74 protein affects the susceptibility to the compound] which affects the expression of HES2 mRNA (PMID 38834875)
- [CYP3A74 protein affects the susceptibility to the compound] which affects the expression of HOPX mRNA (PMID 38834875)
- [CYP3A74 protein affects the susceptibility to the compound] which affects the expression of HOXA11 mRNA (PMID 38834875)
- [CYP3A74 protein affects the susceptibility to the compound] which affects the expression of HSD3B1 mRNA (PMID 38834875)
- [CYP3A74 protein affects the susceptibility to the compound] which affects the expression of HTRA3 mRNA (PMID 38834875)
- [CYP3A74 protein affects the susceptibility to the compound] which affects the expression of ICAM1 mRNA (PMID 38834875)
- [CYP3A74 protein affects the susceptibility to the compound] which affects the expression of ID1 mRNA (PMID 38834875)
- [CYP3A74 protein affects the susceptibility to the compound] which affects the expression of IER3 mRNA (PMID 38834875)
- [CYP3A74 protein affects the susceptibility to the compound] which affects the expression of IGFBP2 mRNA (PMID 38834875)
- [CYP3A74 protein affects the susceptibility to the compound] which affects the expression of IGFBP6 mRNA (PMID 38834875)
- [CYP3A74 protein affects the susceptibility to the compound] which affects the expression of IGSF3 mRNA (PMID 38834875)
- [CYP3A74 protein affects the susceptibility to the compound] which affects the expression of IL18RAP mRNA (PMID 38834875)
- [CYP3A74 protein affects the susceptibility to the compound] which affects the expression of IL1RN mRNA (PMID 38834875)
- [CYP3A74 protein affects the susceptibility to the compound] which affects the expression of IL20RB mRNA (PMID 38834875)
- [CYP3A74 protein affects the susceptibility to the compound] which affects the expression of IL6 mRNA (PMID 38834875)
- [CYP3A74 protein affects the susceptibility to the compound] which affects the expression of IL6R mRNA (PMID 38834875)
- [CYP3A74 protein affects the susceptibility to the compound] which affects the expression of ISG12(B) mRNA (PMID 38834875)
- [CYP3A74 protein affects the susceptibility to the compound] which affects the expression of ITIH5 mRNA (PMID 38834875)
- [CYP3A74 protein affects the susceptibility to the compound] which affects the expression of ITPKA mRNA (PMID 38834875)
- [CYP3A74 protein affects the susceptibility to the compound] which affects the expression of JAG2 mRNA (PMID 38834875)
- [CYP3A74 protein affects the susceptibility to the compound] which affects the expression of JAM2 mRNA (PMID 38834875)
- [CYP3A74 protein affects the susceptibility to the compound] which affects the expression of KCNK12 mRNA (PMID 38834875)
- [CYP3A74 protein affects the susceptibility to the compound] which affects the expression of KCNK1 mRNA (PMID 38834875)
- [CYP3A74 protein affects the susceptibility to the compound] which affects the expression of KCNMA1 mRNA (PMID 38834875)
- [CYP3A74 protein affects the susceptibility to the compound] which affects the expression of KCTD11 mRNA (PMID 38834875)
- [CYP3A74 protein affects the susceptibility to the compound] which affects the expression of KRT15 mRNA (PMID 38834875)
- [CYP3A74 protein affects the susceptibility to the compound] which affects the expression of KRT17 mRNA (PMID 38834875)
- [CYP3A74 protein affects the susceptibility to the compound] which affects the expression of KRT85 mRNA (PMID 38834875)
- [CYP3A74 protein affects the susceptibility to the compound] which affects the expression of LAMA1 mRNA (PMID 38834875)
- [CYP3A74 protein affects the susceptibility to the compound] which affects the expression of LAMB3 mRNA (PMID 38834875)
- [CYP3A74 protein affects the susceptibility to the compound] which affects the expression of LCP1 mRNA (PMID 38834875)
- [CYP3A74 protein affects the susceptibility to the compound] which affects the expression of LDHA mRNA (PMID 38834875)
- [CYP3A74 protein affects the susceptibility to the compound] which affects the expression of LGI2 mRNA (PMID 38834875)
- [CYP3A74 protein affects the susceptibility to the compound] which affects the expression of LHX1 mRNA (PMID 38834875)
- [CYP3A74 protein affects the susceptibility to the compound] which affects the expression of LIMS2 mRNA (PMID 38834875)
- [CYP3A74 protein affects the susceptibility to the compound] which affects the expression of LMCD1 mRNA (PMID 38834875)
- [CYP3A74 protein affects the susceptibility to the compound] which affects the expression of LTB4R mRNA (PMID 38834875)
- [CYP3A74 protein affects the susceptibility to the compound] which affects the expression of LTBP1 mRNA (PMID 38834875)
- [CYP3A74 protein affects the susceptibility to the compound] which affects the expression of LY6G6C mRNA (PMID 38834875)
- [CYP3A74 protein affects the susceptibility to the compound] which affects the expression of LY6G6E mRNA (PMID 38834875)
- [CYP3A74 protein affects the susceptibility to the compound] which affects the expression of LYN mRNA (PMID 38834875)
- [CYP3A74 protein affects the susceptibility to the compound] which affects the expression of MACROH2A2 mRNA (PMID 38834875)
- [CYP3A74 protein affects the susceptibility to the compound] which affects the expression of MAMLD1 mRNA (PMID 38834875)
- [CYP3A74 protein affects the susceptibility to the compound] which affects the expression of MATN2 mRNA (PMID 38834875)
- [CYP3A74 protein affects the susceptibility to the compound] which affects the expression of MED12 mRNA (PMID 38834875)
- [CYP3A74 protein affects the susceptibility to the compound] which affects the expression of MGAT4D mRNA (PMID 38834875)
- [CYP3A74 protein affects the susceptibility to the compound] which affects the expression of MLLT11 mRNA (PMID 38834875)
- [CYP3A74 protein affects the susceptibility to the compound] which affects the expression of MMP1 mRNA (PMID 38834875)
- [CYP3A74 protein affects the susceptibility to the compound] which affects the expression of MPIG6B mRNA (PMID 38834875)
- [CYP3A74 protein affects the susceptibility to the compound] which affects the expression of MPZL2 mRNA (PMID 38834875)
- [CYP3A74 protein affects the susceptibility to the compound] which affects the expression of MSANTD3 mRNA (PMID 38834875)
- [CYP3A74 protein affects the susceptibility to the compound] which affects the expression of MYO1H mRNA (PMID 38834875)
- [CYP3A74 protein affects the susceptibility to the compound] which affects the expression of NAB2 mRNA (PMID 38834875)
- [CYP3A74 protein affects the susceptibility to the compound] which affects the expression of NAP1L5 mRNA (PMID 38834875)
- [CYP3A74 protein affects the susceptibility to the compound] which affects the expression of NAV3 mRNA (PMID 38834875)
- [CYP3A74 protein affects the susceptibility to the compound] which affects the expression of NCAN mRNA (PMID 38834875)
- [CYP3A74 protein affects the susceptibility to the compound] which affects the expression of NCEH1 mRNA (PMID 38834875)
- [CYP3A74 protein affects the susceptibility to the compound] which affects the expression of NCKAP1L mRNA (PMID 38834875)
- [CYP3A74 protein affects the susceptibility to the compound] which affects the expression of NDN mRNA (PMID 38834875)
- [CYP3A74 protein affects the susceptibility to the compound] which affects the expression of NEDD4L mRNA (PMID 38834875)
- [CYP3A74 protein affects the susceptibility to the compound] which affects the expression of NELL2 mRNA (PMID 38834875)
- [CYP3A74 protein affects the susceptibility to the compound] which affects the expression of NES mRNA (PMID 38834875)
- [CYP3A74 protein affects the susceptibility to the compound] which affects the expression of NFKBIA mRNA (PMID 38834875)
- [CYP3A74 protein affects the susceptibility to the compound] which affects the expression of NID1 mRNA (PMID 38834875)
- [CYP3A74 protein affects the susceptibility to the compound] which affects the expression of NKX2-2 mRNA (PMID 38834875)
- [CYP3A74 protein affects the susceptibility to the compound] which affects the expression of NKX2-5 mRNA (PMID 38834875)
- [CYP3A74 protein affects the susceptibility to the compound] which affects the expression of NNAT mRNA (PMID 38834875)
- [CYP3A74 protein affects the susceptibility to the compound] which affects the expression of NREP mRNA (PMID 38834875)
- [CYP3A74 protein affects the susceptibility to the compound] which affects the expression of NUPR1 mRNA (PMID 38834875)
- [CYP3A74 protein affects the susceptibility to the compound] which affects the expression of OPRD1 mRNA (PMID 38834875)
- [CYP3A74 protein affects the susceptibility to the compound] which affects the expression of OSR1 mRNA (PMID 38834875)
- [CYP3A74 protein affects the susceptibility to the compound] which affects the expression of PAMR1 mRNA (PMID 38834875)
- [CYP3A74 protein affects the susceptibility to the compound] which affects the expression of PARD3B mRNA (PMID 38834875)
- [CYP3A74 protein affects the susceptibility to the compound] which affects the expression of PARM1 mRNA (PMID 38834875)
- [CYP3A74 protein affects the susceptibility to the compound] which affects the expression of PDPN mRNA (PMID 38834875)
- [CYP3A74 protein affects the susceptibility to the compound] which affects the expression of PDZRN3 mRNA (PMID 38834875)
- [CYP3A74 protein affects the susceptibility to the compound] which affects the expression of PHACTR2 mRNA (PMID 38834875)
- [CYP3A74 protein affects the susceptibility to the compound] which affects the expression of PKIG mRNA (PMID 38834875)
- [CYP3A74 protein affects the susceptibility to the compound] which affects the expression of PLA2G3 mRNA (PMID 38834875)
- [CYP3A74 protein affects the susceptibility to the compound] which affects the expression of PLAC8A mRNA (PMID 38834875)
- [CYP3A74 protein affects the susceptibility to the compound] which affects the expression of PLAT mRNA (PMID 38834875)
- [CYP3A74 protein affects the susceptibility to the compound] which affects the expression of PLG mRNA (PMID 38834875)
- [CYP3A74 protein affects the susceptibility to the compound] which affects the expression of PLTP mRNA (PMID 38834875)
- [CYP3A74 protein affects the susceptibility to the compound] which affects the expression of PRELP mRNA (PMID 38834875)
- [CYP3A74 protein affects the susceptibility to the compound] which affects the expression of PRKCQ mRNA (PMID 38834875)
- [CYP3A74 protein affects the susceptibility to the compound] which affects the expression of PRR14L mRNA (PMID 38834875)
- [CYP3A74 protein affects the susceptibility to the compound] which affects the expression of PRR9 mRNA (PMID 38834875)
- [CYP3A74 protein affects the susceptibility to the compound] which affects the expression of PTGS2 mRNA (PMID 38834875)
- [CYP3A74 protein affects the susceptibility to the compound] which affects the expression of PTPRD mRNA (PMID 38834875)
- [CYP3A74 protein affects the susceptibility to the compound] which affects the expression of RAB33A mRNA (PMID 38834875)
- [CYP3A74 protein affects the susceptibility to the compound] which affects the expression of RAB7B mRNA (PMID 38834875)
- [CYP3A74 protein affects the susceptibility to the compound] which affects the expression of RASGRF2 mRNA (PMID 38834875)
- [CYP3A74 protein affects the susceptibility to the compound] which affects the expression of RCAN2 mRNA (PMID 38834875)
- [CYP3A74 protein affects the susceptibility to the compound] which affects the expression of REC114 mRNA (PMID 38834875)
- [CYP3A74 protein affects the susceptibility to the compound] which affects the expression of RETREG1 mRNA (PMID 38834875)
- [CYP3A74 protein affects the susceptibility to the compound] which affects the expression of RGL1 mRNA (PMID 38834875)
- [CYP3A74 protein affects the susceptibility to the compound] which affects the expression of RGS4 mRNA (PMID 38834875)
- [CYP3A74 protein affects the susceptibility to the compound] which affects the expression of RHOJ mRNA (PMID 38834875)
- [CYP3A74 protein affects the susceptibility to the compound] which affects the expression of RRAD mRNA (PMID 38834875)
- [CYP3A74 protein affects the susceptibility to the compound] which affects the expression of RUNX1T1 mRNA (PMID 38834875)
- [CYP3A74 protein affects the susceptibility to the compound] which affects the expression of S100A2 mRNA (PMID 38834875)
- [CYP3A74 protein affects the susceptibility to the compound] which affects the expression of SCN1A mRNA (PMID 38834875)
- [CYP3A74 protein affects the susceptibility to the compound] which affects the expression of SERPINE3 mRNA (PMID 38834875)
- [CYP3A74 protein affects the susceptibility to the compound] which affects the expression of SFRP2 mRNA (PMID 38834875)
- [CYP3A74 protein affects the susceptibility to the compound] which affects the expression of SIX2 mRNA (PMID 38834875)
- [CYP3A74 protein affects the susceptibility to the compound] which affects the expression of SIX3 mRNA (PMID 38834875)
- [CYP3A74 protein affects the susceptibility to the compound] which affects the expression of SLC30A3 mRNA (PMID 38834875)
- [CYP3A74 protein affects the susceptibility to the compound] which affects the expression of SLC43A3 mRNA (PMID 38834875)
- [CYP3A74 protein affects the susceptibility to the compound] which affects the expression of SLC6A17 mRNA (PMID 38834875)
- [CYP3A74 protein affects the susceptibility to the compound] which affects the expression of SLCO4A1 mRNA (PMID 38834875)
- [CYP3A74 protein affects the susceptibility to the compound] which affects the expression of SNRNP25 mRNA (PMID 38834875)
- [CYP3A74 protein affects the susceptibility to the compound] which affects the expression of SOD3 mRNA (PMID 38834875)
- [CYP3A74 protein affects the susceptibility to the compound] which affects the expression of SOX17 mRNA (PMID 38834875)
- [CYP3A74 protein affects the susceptibility to the compound] which affects the expression of SPP1 mRNA (PMID 38834875)
- [CYP3A74 protein affects the susceptibility to the compound] which affects the expression of SPTBN4 mRNA (PMID 38834875)
- [CYP3A74 protein affects the susceptibility to the compound] which affects the expression of SRGN mRNA (PMID 38834875)
- [CYP3A74 protein affects the susceptibility to the compound] which affects the expression of ST14 mRNA (PMID 38834875)
- [CYP3A74 protein affects the susceptibility to the compound] which affects the expression of SULF2 mRNA (PMID 38834875)
- [CYP3A74 protein affects the susceptibility to the compound] which affects the expression of SULT1A1 mRNA (PMID 38834875)
- [CYP3A74 protein affects the susceptibility to the compound] which affects the expression of SURF1 mRNA (PMID 38834875)
- [CYP3A74 protein affects the susceptibility to the compound] which affects the expression of SUSD4 mRNA (PMID 38834875)
- [CYP3A74 protein affects the susceptibility to the compound] which affects the expression of SVOP mRNA (PMID 38834875)
- [CYP3A74 protein affects the susceptibility to the compound] which affects the expression of SYNGR2 mRNA (PMID 38834875)
- [CYP3A74 protein affects the susceptibility to the compound] which affects the expression of SYTL2 mRNA (PMID 38834875)
- [CYP3A74 protein affects the susceptibility to the compound] which affects the expression of TCAM1 mRNA (PMID 38834875)
- [CYP3A74 protein affects the susceptibility to the compound] which affects the expression of TEX13B mRNA (PMID 38834875)
- [CYP3A74 protein affects the susceptibility to the compound] which affects the expression of TF mRNA (PMID 38834875)
- [CYP3A74 protein affects the susceptibility to the compound] which affects the expression of TFPI2 mRNA (PMID 38834875)
- [CYP3A74 protein affects the susceptibility to the compound] which affects the expression of TFPI mRNA (PMID 38834875)
- [CYP3A74 protein affects the susceptibility to the compound] which affects the expression of TGFBI mRNA (PMID 38834875)
- [CYP3A74 protein affects the susceptibility to the compound] which affects the expression of THSD4 mRNA (PMID 38834875)
- [CYP3A74 protein affects the susceptibility to the compound] which affects the expression of THY1 mRNA (PMID 38834875)
- [CYP3A74 protein affects the susceptibility to the compound] which affects the expression of TIAM1 mRNA (PMID 38834875)
- [CYP3A74 protein affects the susceptibility to the compound] which affects the expression of TLN2 mRNA (PMID 38834875)
- [CYP3A74 protein affects the susceptibility to the compound] which affects the expression of TMEM37 mRNA (PMID 38834875)
- [CYP3A74 protein affects the susceptibility to the compound] which affects the expression of TNFAIP8L3 mRNA (PMID 38834875)
- [CYP3A74 protein affects the susceptibility to the compound] which affects the expression of TSPAN12 mRNA (PMID 38834875)
- [CYP3A74 protein affects the susceptibility to the compound] which affects the expression of TTLL7 mRNA (PMID 38834875)
- [CYP3A74 protein affects the susceptibility to the compound] which affects the expression of TUFM mRNA (PMID 38834875)
- [CYP3A74 protein affects the susceptibility to the compound] which affects the expression of TXNIP mRNA (PMID 38834875)
- [CYP3A74 protein affects the susceptibility to the compound] which affects the expression of VLDLR mRNA (PMID 38834875)
- [CYP3A74 protein affects the susceptibility to the compound] which affects the expression of VSTM4 mRNA (PMID 38834875)
- [CYP3A74 protein affects the susceptibility to the compound] which affects the expression of WFDC15B mRNA (PMID 38834875)
- [CYP3A74 protein affects the susceptibility to the compound] which affects the expression of WNT5A mRNA (PMID 38834875)
- [CYP3A74 protein affects the susceptibility to the compound] which affects the expression of ZBTB18 mRNA (PMID 38834875)
- Quercetin inhibits the reaction [the compound results in decreased expression of GSTA1 mRNA] (PMID 30849473)

Effects on cell and tissue processes:
- the compound inhibits the reaction [Calcimycin results in increased acrosome reaction], in Epididymis, Spermatozoa (PMID 29113834)
- the compound results in increased cell death, in Epididymis, Spermatozoa (PMID 29113834)
- the compound results in increased cell death, in Spermatozoa (PMID 29113834)
- the compound results in increased cellular response to DNA damage stimulus, in Spermatozoa (PMID 29113834)
- the compound results in decreased fertilization, in Spermatozoa (PMID 29113834)
- [Curcumin co-treated with the compound] affects glutathione biosynthetic process, in Mammary Glands, Animal, Epithelial Cells, Cell Line (PMID 30849473)
- [Quercetin co-treated with the compound] affects glutathione biosynthetic process, in Mammary Glands, Animal, Epithelial Cells, Cell Line (PMID 30849473)
- [CYP1A1 protein affects the susceptibility to the compound] which affects lipid oxidation, in Fetus, Hepatocytes, Cell Line, Transformed (PMID 38834875)
- [[CYP1A1 protein affects the susceptibility to the compound] which affects lipid oxidation] which affects the abundance of Malondialdehyde, in Fetus, Hepatocytes, Cell Line, Transformed (PMID 38834875)
- the compound results in increased positive regulation of mitochondrial membrane potential, in Zygote (PMID 37422138)
- the compound affects regulation of embryonic development, in Oocytes, Embryo, Mammalian (PMID 37422138)
- the compound affects regulation of mitochondrial membrane potential, in Spermatozoa (PMID 29113834)
- the compound affects regulation of mitochondrial membrane potential, in Epididymis, Spermatozoa (PMID 29113834)
- the compound affects regulation of oocyte maturation, in Oocytes (PMID 37422138)

Compound: Aflatoxin B1 (MeSH D016604)
